Ortholog: cilia- and flagella-associated protein 161
KEGG ortholog K28055
Symbol: CFAP161

Genes in model organisms:
- Homo sapiens (human): CFAP161
- Drosophila melanogaster (fruit fly): CG34457
